RHEA:71719: L-methionyl-L-phenylalanyl-L-methionine(out) + H(+)(out) = L-methionyl-L-phenylalanyl-L-methionine(in) + H(+)(in)

Left side:
- L-methionyl-L-phenylalanyl-L-methionine [Met-Phe-Met zwitterion] (outside): CHEBI:191211; formula C19H29N3O4S2, charge 0; SMILES CSCC[C@H](NC(=O)[C@H](Cc1ccccc1)NC(=O)[C@@H]([NH3+])CCSC)C(=O)[O-]
- H(+) [hydron] (outside): CHEBI:15378; formula H, charge 1; SMILES [H+]
Right side:
- L-methionyl-L-phenylalanyl-L-methionine [Met-Phe-Met zwitterion] (inside): CHEBI:191211; formula C19H29N3O4S2, charge 0; SMILES CSCC[C@H](NC(=O)[C@H](Cc1ccccc1)NC(=O)[C@@H]([NH3+])CCSC)C(=O)[O-]
- H(+) [hydron] (inside): CHEBI:15378; formula H, charge 1; SMILES [H+]
Reaction SMILES (left to right): CSCC[C@H](NC(=O)[C@H](CC1=CC=CC=C1)NC(=O)[C@@H]([NH3+])CCSC)C(=O)[O-].[H+]>>CSCC[C@H](NC(=O)[C@H](CC1=CC=CC=C1)NC(=O)[C@@H]([NH3+])CCSC)C(=O)[O-].[H+]
Status: approved, transport across a membrane, chemically balanced.
Specific form of: an L-amino acid tripeptide(out) + H(+)(out) = an L-amino acid tripeptide(in) + H(+)(in) (RHEA:64400)

Enzymes curated in Swiss-Prot (5 proteins, 5 organisms):
- Oryctolagus cuniculus (Rabbit): SLC15A1, Solute carrier family 15 member 1 (P36836; physiological direction left-to-right; experimental; PMID:8139693)
- Canis lupus familiaris (Dog) (Canis familiaris): SLC15A1, Solute carrier family 15 member 1 (Q8WMX5; physiological direction left-to-right; by similarity)
- Homo sapiens (Human): SLC15A1, Solute carrier family 15 member 1 (P46059; physiological direction left-to-right; by similarity)
- Mus musculus (Mouse): Slc15a1, Solute carrier family 15 member 1 (Q9JIP7; physiological direction left-to-right; by similarity)
- Rattus norvegicus (Rat): Slc15a1, Solute carrier family 15 member 1 (P51574; physiological direction left-to-right; by similarity)

Literature: PMID:8139693
